Hyperactivation of ACE/Ang-II/AT1R axis
Key event 1853, AOP-Wiki

Level of organisation: Molecular
Downstream events: Increased Angiotensin II

Part of:
- Hyperactivation of ACE/Ang-II/AT1R axis leading to chronic kidney disease (AOP 384, as molecular initiating event)
- ACE2 downregulation following SARS-CoV-2 infection triggers dysregulation of RAAS and can lead to heart failure. (AOP 427, as key event)